ISY1 (SGD:S000003811)
Organism: Saccharomyces cerevisiae S288C
Type: Gene Ontology causal activity model

Annotated activities:
- ISY1 acts in mRNA 3'-splice site recognition [PMID 16103217]
- ISY1 acts in generation of catalytic spliceosome for second transesterification step [PMID 10094305]
Other statements:
- ISY1 (contributes to first spliceosomal transesterification activity) [PMID 16103217]
- ISY1 (part of Prp19 complex) [PMID 11018040]
- ISY1 (part of U2-type catalytic step 1 spliceosome) [PMID 10094305]
- ISY1 (part of U2-type catalytic step 2 spliceosome) [PMID 10094305]
- ISY1 (part of post-mRNA release spliceosomal complex) [PMID 10094305]
- ISY1 (part of post-spliceosomal complex) [PMID 10094305]